ROS Detoxification in Homo sapiens
Subsystem of Bordbar2011_TissueSpecific-Myocyte_MetablicNetwork (BioModels MODEL1111070002), a genome-scale metabolic model of Homo sapiens. It holds 4 reactions and 4 genes.

reaction | equation | compartment | EC | gene rule | PMID
CAT: catalase | 2 Hydrogen peroxide => 2 H2O + O2 | cytoplasm | 1.11.1.21, 1.11.1.6 | - | -
CATm: catalase, mitochondrial | 2 Hydrogen peroxide => 2 H2O + O2 | mitochondrion | 1.11.1.21, 1.11.1.6 | - | -
SOD: superoxide dismutase | 2 H+ + 2 Superoxide => Hydrogen peroxide + O2 | cytoplasm | - | NM_000454.4 | -
SODm: superoxide dismutase, mitochondrial | 2 H+ + 2 Superoxide => Hydrogen peroxide + O2 | mitochondrion | - | NM_001024465.1 or NM_001024466.1 or NM_000636.2 | -